Brip1 (MGI:MGI:2442836)
GO-CAM causal activity model. Organism: Mus musculus.

Annotated activities:
- Brip1 acts causally upstream of or within seminiferous tubule development [mutant phenotype: PMID 26490168]
- Brip1 acts causally upstream of or within regulation of transcription by RNA polymerase II [sequence orthology: GO_REF:0000008]
- Brip1 acts causally upstream of or within chiasma assembly [mutant phenotype: PMID 26490168]
- Brip1 acts causally upstream of or within homologous chromosome pairing at meiosis [mutant phenotype: PMID 26490168]
- Brip1 acts causally upstream of or within spermatid development [mutant phenotype: PMID 26490168]
- Brip1 acts causally upstream of or within meiotic DNA double-strand break processing involved in reciprocal meiotic recombination [mutant phenotype: PMID 26490168]
- Brip1 acts causally upstream of or within male gonad development [mutant phenotype: PMID 26490168]
- Brip1 acts causally upstream of or within spermatogenesis [mutant phenotype: PMID 26490168]
- Brip1 acts causally upstream of or within double-strand break repair involved in meiotic recombination [mutant phenotype: PMID 26490168]
- Brip1 acts causally upstream of or within spermatogonial cell division [mutant phenotype: PMID 26490168]
Other statements:
- Brip1 (located in cytoplasm) [sequence orthology: GO_REF:0000008]
- Brip1 (located in nucleus) [sequence orthology: GO_REF:0000008]